Pathway figure: Activin Receptor-Ligand Trap for the Treatment of Beta-thalassemia: A Serendipitous Discovery
Paper: PMC7643807
Candidate Homo sapiens genes, from OCR of the figure and alias matching: GDF3, GDF10, GDF11, GDF1, ACTB, SMAD2, SMAD3, SMAD4
